MNXR188263: Myo-inositol transport

Reaction: PMF (MNXM01) [side 1] + myo-inositol (MNXM1105941) [side 1] = PMF (MNXM01) [side 2] + myo-inositol (MNXM1105941) [side 2]
Mass and charge balanced. Transport between compartments.
Compounds:
- PMF (MNXM01; mnx:PMF), H, charge 1, SMILES [H+]
- myo-inositol (MNXM1105941; chebi:17268), C6H12O6, charge 0, SMILES O[C@H]1[C@H](O)[C@@H](O)[C@H](O)[C@@H](O)[C@H]1O

The same reaction in each source database:
- BiGG INOSTtpp (Myo-inositol transport): H+ [cytosol] + Myo-Inositol [cytosol] = H+ [periplasm] + Myo-Inositol [periplasm]
- BiGG INSTt2 (Inositol transport in via proton symport): H+ [cytosol] + Myo-Inositol [cytosol] = H+ [extracellular] + Myo-Inositol [extracellular]
- Rhea 60364: myo-inositol(out) + H(+)(out) = myo-inositol(in) + H(+)(in)
- ModelSEED rxn05593 (Myo-inositol transporter 1; ITR1; inositol transport in via proton symport): H+ [outside] + L-Inositol [outside] = H+ [inside] + L-Inositol [inside]
- VMH INSTt2r: h [extracellular] + myo-inositol [extracellular] => h [cytosol] + myo-inositol [cytosol]
- VMH INSTt2rpp: h [periplasm] + myo-inositol [periplasm] => h [cytosol] + myo-inositol [cytosol]
